a 5'-end methyltriphosphate-guanosine-ribonucleotide-snRNA (cpd42847) in ModelSEED biochemistry

Formed in:
- S-Adenosyl-L-methionine + a 5'-end triphospho-guanosine-ribonucleotide-snRNA <=> S-Adenosyl-homocysteine + a 5'-end methyltriphosphate-guanosine-ribonucleotide-snRNA (rxn54549)
Consumed in:
- O2 + 2-Oxoglutarate + a 5'-end methyltriphosphate-guanosine-ribonucleotide-snRNA <=> CO2 + Succinate + Formaldehyde + H+ + a 5'-end triphospho-guanosine-ribonucleotide-snRNA (rxn54550)